potassium inwardly-rectifying channel subfamily J member 6
KEGG ortholog K05000
Symbol: KCNJ6, KIR3.2

## Pathways
- Circadian entrainment (map04713)
- Retrograde endocannabinoid signaling (map04723)
- Cholinergic synapse (map04725)
- Serotonergic synapse (map04726)
- GABAergic synapse (map04727)
- Dopaminergic synapse (map04728)
- map04900 (map04900)
- Estrogen signaling pathway (map04915)
- Oxytocin signaling pathway (map04921)
- GnRH secretion (map04929)
- Morphine addiction (map05032)

## Diseases
- Keppen-Lubinsky syndrome (H02236)

## Functional classification
- KEGG Orthology (KO) > Brite Hierarchies > Protein families: signaling and cellular processes > Ion channels
- Ion channels > Voltage-gated cation channels > Potassium channel, inwardly-rectifying (Kir)

## Genes in model organisms
- Homo sapiens (human): KCNJ6
- Mus musculus (house mouse): Kcnj6
- Rattus norvegicus (rat): Kcnj6
- Danio rerio (zebrafish): kcnj6

## Cross-references
- GO: 0015467
- TC: 1.A.2.1.10

## References
- Schoots O et al. Co-expression of human Kir3 subunits can yield channels with different functional properties. Cell Signal 11:871-83 (1999) doi:10.1016/S0898-6568(99)00059-5
